Pathway figure: CGRP: A New Endogenous Cell Stemness Maintenance Molecule
Paper: CGRP: A New Endogenous Cell Stemness Maintenance Molecule. Xiaoting Lv, et al. Oxid Med Cell Longev. 2022;2022:4107433. PMC8817839, F4
Text mining of the figure suggests these Homo sapiens genes: SPP2, DHX16, TMEM171, ERVW-4, POLR1A, POLR1B, POLR1C, POLR1D, GPKOW, SGPP2, CALCA, S100A12, GNAO1, GNAI1, GNAI2, GNAI3, GNAT1, GNAT2, GNAT3, GNAZ

Caption: Abnormal CGRP expression promotes cell cycle disorder and promotes the occurrence of pancreatic cancer. The helicase Prp2 (blue) and the coactivator Spp2 (purple) combine stably with the anchor molecules on the spliceosome, so as to binding Prp2 to the activated spliceosome and allowing a greater role for Prp2. CGRP pre-mRNA (red) is loaded into the characteristic channel between the N- and C-halves of Prp2. The process of ATP binding and hydrolyzation or trypsin (green, specific high expression in the pancreas) triggers Prp2 to move into sensitive binding site of trypsin, driving pre-mRNA to move unidirectionally and gradually towards its 3′ end. By CGRP disturbing cell cycle, abnormal shearing breaks the genetic stability and amplifies oncogenic signals, whose function is similar to that of an essential translator and amplifier in the carcinogenic pathway.
